Organism: Homo sapiens
Source: HPA subcellular, additional location

Members (9):
- ATAD3A, ATAD3B, COX5B, CPAP, REEP6, RSPH1, SCNN1A, SLC26A8, TULP4

Category: Acrosome